Drosha (large)
Signalling relations curated in SPIKE. Organism: Homo sapiens.

- Complex with members: DDX17, DROSHA, DDX5, HNRNPM, EWSR1